Increase, Cell death leads to Increased, secretion of proinflammatory mediators
Key event relationship 2760, AOP-Wiki
Upstream event: Increase, Cell death
Downstream event: Increased, secretion of proinflammatory mediators

Part of:
- Binding of SARS-CoV-2 to ACE2 leads to hyperinflammation (via cell death) (AOP 468)